Organism: Homo sapiens
Source: HPMR, functional category of intercellular communication
Parent category: receptor

Members (10):
1. AGTR1, AGTR2, APLNR, BDKRB1, BDKRB2, GPR142, GPR25, MAS1, RXFP3, RXFP4

Category: apelin angiotensin bradykinin 7tm a